2-Amino-4,6-dinitrotoluene (cpd15101) in ModelSEED biochemistry

formula C7H7N3O4, charge 0, mass 197.0; SMILES Cc1c(N)cc([N+](=O)[O-])cc1[N+](=O)[O-]; InChIKey IEEJAAUSLQCGJH-UHFFFAOYSA-N

Synonyms: 2-ADNT

KEGG C16395; MetaCyc CPD-10450

Formed in:
- NADH + H+ + 2-Hydroxylamino-4,6-dinitrotoluene => H2O + NAD + 2-Amino-4,6-dinitrotoluene (rxn07833, EC 1.7.1.-)
- 2 H+ + 2-Hydroxylamino-4,6-dinitrotoluene => H2O + 2-Amino-4,6-dinitrotoluene (rxn25803)
- H+ + 2-Hydroxylamino-4,6-dinitrotoluene + Donor-H2 <=> H2O + 2-Amino-4,6-dinitrotoluene + Acceptor (rxn47525)
Consumed in:
- 2-Amino-4,6-dinitrotoluene <=> 2-Amino-4-nitrotoluene (rxn07823)
- 3 NADH + 3 H+ + 2-Amino-4,6-dinitrotoluene => 2 H2O + 3 NAD + 2,6-Diamino-4-nitrotoluene (rxn07834, EC 1.7.1.-)
- 3 NADH + 3 H+ + 2-Amino-4,6-dinitrotoluene => 2 H2O + 3 NAD + 2,4-Diamino-6-nitrotoluene (rxn07835, EC 1.7.1.-)
- 2-Amino-4,6-dinitrotoluene + UDP-GLUCOSE => UDP + H+ + 2-ADNT glucoside (rxn25804)
- UDP-glucose + 2-Amino-4,6-dinitrotoluene => UDP + H+ + 2-ADNT glucoside (rxn46425)